5''-phosphoribostamycin phosphatase
Rhea reaction RHEA:33971

Enzyme classification: EC 3.1.3.88, 5''-phosphoribostamycin phosphatase
Equation: 5''-phosphoribostamycin + H2O = ribostamycin + phosphate
Participants:
- 5''-phosphoribostamycin [5''-phosphoribostamycin(2+)]: CHEBI:65082; formula C17H37N4O13P, charge 2; SMILES [NH3+]C[C@H]1O[C@H](O[C@H]2[C@H](O[C@@H]3O[C@H](COP(=O)([O-])[O-])[C@@H](O)[C@H]3O)[C@@H](O)[C@H]([NH3+])C[C@@H]2[NH3+])[C@H]([NH3+])[C@@H](O)[C@@H]1O
- H2O [water]: CHEBI:15377; formula H2O, charge 0; SMILES O
- ribostamycin [ribostamycin(4+)]: CHEBI:65028; formula C17H38N4O10, charge 4; SMILES [NH3+]C[C@H]1O[C@H](O[C@H]2[C@H](O[C@@H]3O[C@H](CO)[C@@H](O)[C@H]3O)[C@@H](O)[C@H]([NH3+])C[C@@H]2[NH3+])[C@H]([NH3+])[C@@H](O)[C@@H]1O
- phosphate [hydrogenphosphate]: CHEBI:43474; formula HO4P, charge -2; SMILES O=P([O-])([O-])O
Reaction SMILES (left to right): [NH3+]C[C@H]1O[C@H](O[C@H]2[C@H](O[C@@H]3O[C@H](COP(=O)([O-])[O-])[C@@H](O)[C@H]3O)[C@@H](O)[C@H]([NH3+])C[C@@H]2[NH3+])[C@H]([NH3+])[C@@H](O)[C@@H]1O.[H]O[H]>>[H][C@@]1(O[C@@H]2[C@@H](O)[C@H]([NH3+])C[C@H]([NH3+])[C@H]2O[C@H]2O[C@H](C[NH3+])[C@@H](O)[C@H](O)[C@H]2[NH3+])O[C@H](CO)[C@@H](O)[C@H]1O.O=P([O-])([O-])O
Status: approved, chemically balanced.
Cross-references: MetaCyc RXN-13204; KEGG R08899

Enzymes curated in Swiss-Prot (1 proteins, 1 organisms):
- Niallia circulans (Bacillus circulans): btrP, 5''-phosphoribostamycin phosphatase (Q4H4E4; experimental; PMID:17482823)

Literature: PMID:17482823
